D4 (Acyl-lipid (7-3)-desaturase, Q6WNG7), Euglena gracilis

Lipid metabolism enzyme curated in SwissLipids (SLP:000000557). Curated reactions: 2.

- 2 [Fe(II)-cytochrome b5] + a (7Z,10Z,13Z,16Z,19Z)-docosapentaenoyl derivative + 2 H(+) + O2 => 2 [Fe(III)-cytochrome b5] + a (4Z,7Z,10Z,13Z,16Z,19Z)-docosahexaenoyl derivative + 2 H2O [RHEA:63709]
- 2 [Fe(II)-cytochrome b5] + a (7Z,10Z,13Z,16Z)-docosatetraenoyl derivative + 2 H(+) + O2 => 2 [Fe(III)-cytochrome b5] + a (4Z,7Z,10Z,13Z,16Z)-docosapentaenoyl derivative + 2 H2O [RHEA:63713]